VPREB3 (pre-B lymphocyte 3)
Signalling relations curated in SPIKE. Organism: Homo sapiens.

- Interacts with: IGHM (IP) [PMID 16713569]